A human gene variant entry

[Variations]
  mutations; OmimVar: 604025

[Networks]
  WNT signaling (nt06505)

[Diseases]
  Oligodontia-colorectal cancer syndrome (H00857)

The variant described above: AXIN2 mutation
KEGG variant 8313v1, Homo sapiens
Type: Loss of function
Gene: AXIN2  axin 2

[References]
  Yu M et al. Genetic analysis: Wnt and other pathways in nonsyndromic tooth agenesis. Oral Dis 25:646-651 (2019) PMID:29969831
